# Kinesin II complex (Kif3a-Kif3b-Kifap3)

Organism: Mus musculus
Source: CORUM
Cell line: testis
Purification: coimmunoprecipitation
Reference: PMID 8710890

Subunits (3):
- Kif3a (kinesin family member 3A): Kinesin-like protein KIF3A
- Kif3b (kinesin family member 3B): Kinesin-like protein KIF3B
- Kifap3 (kinesin-associated protein 3): Kinesin-associated protein 3

Synonyms: Kif3a-Kif3b-Kap3 complex
Functions: intraciliary anterograde transport; cilium
